MNXR168100: reaction in the MetaNetX namespace

Reaction: UDP + an isogloboside iGb3Cer (d18:1(4E)) = UDP-alpha-D-galactose + a beta-D-Gal-(1->4)-beta-D-Glc-(1<->1)-Cer(d18:1(4E))
Not balanced or not checked.
Compounds:
- UDP (MNXM1102128; chebi:58223), C9H11N2O12P2, charge -3, SMILES O=C1C=CN([C@@H]2O[C@H](COP(=O)([O-])OP(=O)([O-])[O-])[C@@H](O)[C@H]2O)C(=O)N1
- an isogloboside iGb3Cer (d18:1(4E)) (MNXM1107245; chebi:52570), C37H66NO18*, charge 0, SMILES [*]C(=O)N[C@@H](CO[C@@H]1O[C@H](CO)[C@@H](O[C@@H]2O[C@H](CO)[C@H](O)[C@H](O[C@H]3O[C@H](CO)[C@H](O)[C@H](O)[C@H]3O)[C@H]2O)[C@H](O)[C@H]1O)[C@H](O)/C=C/CCCCCCCCCCCCC
- UDP-alpha-D-galactose (MNXM1104754; chebi:66914), C15H22N2O17P2, charge -2, SMILES O=C1C=CN([C@@H]2O[C@H](COP(=O)([O-])OP(=O)([O-])O[C@H]3O[C@H](CO)[C@H](O)[C@H](O)[C@H]3O)[C@@H](O)[C@H]2O)C(=O)N1
- a beta-D-Gal-(1->4)-beta-D-Glc-(1<->1)-Cer(d18:1(4E)) (MNXM1108011; chebi:17950), C31H56NO13*, charge 0, SMILES [*]C(=O)N[C@@H](CO[C@@H]1O[C@H](CO)[C@@H](O[C@@H]2O[C@H](CO)[C@H](O)[C@H](O)[C@H]2O)[C@H](O)[C@H]1O)[C@H](O)/C=C/CCCCCCCCCCCCC

The same reaction in each source database:
- Rhea 42000: a beta-D-Gal-(1->4)-beta-D-Glc-(1<->1)-Cer(d18:1(4E)) + UDP-alpha-D-galactose = an isogloboside iGb3Cer (d18:1(4E)) + UDP + H(+)
